Reaction: Uracil <-> Uracil (SABIO-RK)

Arabidopsis thaliana: enzyme, UPS5 (Q93Z75). Source: Comparative studies on Ureide Permeases in Arabidopsis thaliana and analysis of two alternative splice variants of AtUPS5 (PMID 16738859).
  - Uracil => Uracil
Rattus norvegicus:
  - Uracil => Uracil; rate law Michaelis-Menten; 18 °C; Vmax 8.333e-13 mol/s, concentration(Uracil) 1e-06 to 2e-05 M, Km(Uracil) 9e-06 M